Reaction: H(+) + (+)-maackiain + O2 + NADPH = NADP(+) + (+)-6a-hydroxymaackiain + H2O
Mass and charge balanced.
Compounds:
- H(+) (MNXM1; mnx:PROTON), H, charge 1, SMILES [H+]
- (+)-maackiain (MNXM4889; chebi:73030), C16H12O5, charge 0, SMILES OC1=CC2=C(C=C1)[C@H]1OC3=CC4=C(C=C3[C@H]1CO2)OCO4
- O2 (MNXM735438; chebi:15379), O2, charge 0, SMILES O=O
- NADPH (MNXM738702; chebi:57783), C21H26N7O17P3, charge -4, SMILES NC(=O)C1=CN([C@@H]2O[C@H](COP(=O)([O-])OP(=O)([O-])OC[C@H]3O[C@@H](N4C=NC5=C4N=CN=C5N)[C@H](OP(=O)([O-])[O-])[C@@H]3O)[C@@H](O)[C@H]2O)C=CC1
- NADP(+) (MNXM5; chebi:58349), C21H25N7O17P3, charge -3, SMILES NC(=O)C1=CC=C[N+]([C@@H]2O[C@H](COP(=O)([O-])OP(=O)([O-])OC[C@H]3O[C@@H](N4C=NC5=C4N=CN=C5N)[C@H](OP(=O)([O-])[O-])[C@@H]3O)[C@@H](O)[C@H]2O)=C1
- (+)-6a-hydroxymaackiain (MNXM97173; chebi:43129), C16H12O6, charge 0, SMILES OC1=CC2=C(C=C1)[C@H]1OC3=C(C=C4OCOC4=C3)[C@@]1(O)CO2
- H2O (WATER; mnx:WATER), H2O, charge 0, SMILES [H]O[H]

The same reaction in each source database:
- ModelSEED: NADPH + O2 + H+ + (+)-Maackiain = H2O + NADP + (+)-6a-Hydroxymaackiain

Names: RXN-4561.c

Source identifiers: ModelSEED rxn23960
MetaNetX MNXR176818
